Complex: BAX-IRF3 complex
Species: Homo sapiens
Database: CORUM
Description: It is demonstrated that IRF3 associates with Bax upon virus infection. Tom70 recruits this protein complex to the mitochondrial outer membrane through Hsp90, which thus induces the release of cytochrome c into the cytosol, initiating virus-induced apoptosis.
Functions: apoptotic process; viral process; innate immune response
Cell line: HEK293T cells
Purification: coimmunoprecipitation
Reference: PMID 25609812

Subunits (2):
- BAX (BCL2 associated X, apoptosis regulator): Apoptosis regulator BAX
- IRF3 (interferon regulatory factor 3): Interferon regulatory factor 3
